Possible Homo sapiens genes, matched automatically to the figure's text: S100A8, S100A9, TLR4, MTOR

Paper: PMC4643662
Pathway figure: Proposed signaling mechanisms of S100A8/A9 in pancreatic-cancer cells.S100A8/A9 could interact with RAGE, leading to the activation of MAP kinases and NF̃KB signaling
